Pathway figure: Mechanism of immune rejection caused by major histocompatibility complex (MHC) mismatch
Paper: Immunogenicity in Stem Cell Therapy for Cardiac Regeneration . Yi-Hsien Fang, et al. Acta Cardiol Sin. 2020 Nov;36(6):588-594. PMC7677640, F1
Text mining of the figure suggests these Homo sapiens genes: APC, CD4, TH, FOXP3, IFNG

Caption: The mechanism of immune rejection caused by major histocompatibility complex (MHC) mismatch. The immune response post pluripotent stem cell-derived cardiomyocyte (PSC-CM) transplanted is initiated by the mismatch of MHC class I and class II between the graft and the host T cells. If the graft is recognized as a foreign object, these T cells will initiate a series of reactions, including the classical CD4 pathway and secondary reaction, such as helper T cell (Th)1, Th2, Th17, cytotoxic T cells and regulate T cells-mediated cytokines. During the immune response, Treg also activate to prevent excessive activation immune cells to attack host cells. APC, antigen-presenting cell; CD4+, helper CD4+ T cells; CD8+, cytotoxic CD8+ T cells; FOXP3, forkhead box P3; G-CSF, granulocyte colony stimulating factor; hPSC-CM, human pluripotent stem cells derived cardiomyocyte; IFN-γ, interferon gamma; IL, interleukin; MHC, major histocompatibility complex; NK cell, natural killer T cell; TGF-β, transforming growth factor beta; Th, helper T cell; TNF-α, tumor necrosis factor-α; Treg, regulatory T cells.
